5'-(N(7)-methylguanosine 5'-triphospho)-[mRNA] hydrolase
Rhea reaction RHEA:67484

Enzyme classification: EC 3.6.1.62, 5'-(N(7)-methylguanosine 5'-triphospho)-[mRNA] hydrolase
Equation: a 5'-end (N(7)-methyl 5'-triphosphoguanosine)-ribonucleoside in mRNA + H2O = N(7)-methyl-GDP + a 5'-end phospho-ribonucleoside in mRNA + 2 H(+)
Participants:
- a 5'-end (N(7)-methyl 5'-triphosphoguanosine)-ribonucleoside in mRNA: GENERIC:17167; reactive part a 5'-(N(7)-methyl 5'-triphosphoguanosine)-ribonucleoside residue (CHEBI:156461)
- H2O [water]: CHEBI:15377; formula H2O, charge 0; SMILES O
- N(7)-methyl-GDP [7-methylguanosine 5'-diphosphate(2−)]: CHEBI:63714; formula C11H15N5O11P2, charge -2; SMILES C[n+]1cn([C@@H]2O[C@H](COP(=O)([O-])OP(=O)([O-])[O-])[C@@H](O)[C@H]2O)c2nc(N)[nH]c(=O)c21
- a 5'-end phospho-ribonucleoside in mRNA: GENERIC:15692; reactive part 5'-end ribonucleotide residue (CHEBI:138282)
- 2 x H(+) [hydron]: CHEBI:15378; formula H, charge 1; SMILES [H+]
Reaction SMILES (left to right): *O[C@H]1[C@@H](O)[C@H](*)O[C@@H]1COP(=O)([O-])OP(=O)([O-])OP(=O)([O-])OC[C@H]1O[C@@H](N2C=[N+](C)C3=C2N=C(N)NC3=O)[C@H](O)[C@@H]1O.[H]O[H]>>C[N+]1=CN([C@@H]2O[C@H](COP(=O)([O-])OP(=O)([O-])[O-])[C@@H](O)[C@H]2O)C2=C1C(=O)NC(N)=N2.*O[C@H]1[C@@H](O)[C@H](*)O[C@@H]1COP(=O)([O-])[O-].[H+].[H+]
Status: approved, chemically balanced.
Gene Ontology function: GO:0140933 5'-(N(7)-methylguanosine 5'-triphospho)-[mRNA] hydrolase activity
Cross-references: MetaCyc RXN-12817
General form of 1 reaction(s):
- a 5'-end (N(7)-methyl 5'-triphosphoguanosine)-(purine-ribonucleoside) in mRNA + H2O = a 5'-end phospho (purine-ribonucleoside) in mRNA + N(7)-methyl-GDP + 2 H(+) (RHEA:37371)

Enzymes curated in Swiss-Prot (30 proteins, 15 organisms):
- Arabidopsis thaliana (Mouse-ear cress): DCP2, mRNA-decapping enzyme subunit 2 (Q8GW31; physiological direction left-to-right; experimental; PMID:18025047)
- Caenorhabditis elegans: dcap-2, m7GpppN-mRNA hydrolase dcap-2 (O62255; physiological direction left-to-right; experimental; PMID:16199859)
- Homalodisca vitripennis (Glassy-winged sharpshooter) (Homalodisca coagulata): NUDT16, U8 snoRNA-decapping enzyme (P0DKY8; physiological direction left-to-right; experimental; PMID:18820299)
- Homo sapiens (Human): NUDT3, Diphosphoinositol polyphosphate phosphohydrolase 1 (O95989; experimental; PMID:32727897); NUDT17, m7GpppN-mRNA hydrolase NUDT17 (P0C025; by similarity); DCP2, m7GpppN-mRNA hydrolase (Q8IU60; physiological direction left-to-right; experimental; PMID:12486012, PMID:12923261, PMID:21070968, PMID:28002401); DCP1B, mRNA-decapping enzyme 1B (Q8IZD4; physiological direction left-to-right; by similarity); NUDT16, U8 snoRNA-decapping enzyme (Q96DE0; physiological direction left-to-right; experimental; PMID:15053875, PMID:17567574, PMID:18820299, PMID:21070968, PMID:21337011); DCP1A, mRNA-decapping enzyme 1A (Q9NPI6; physiological direction left-to-right; experimental; PMID:12417715)
- Mus musculus (Mouse): Dcp1b, mRNA-decapping enzyme 1B (Q3U564; physiological direction left-to-right; by similarity); Nudt16, U8 snoRNA-decapping enzyme (Q6P3D0; physiological direction left-to-right; by similarity); Dcp1a, mRNA-decapping enzyme 1A (Q91YD3; physiological direction left-to-right; by similarity); Nudt17, m7GpppN-mRNA hydrolase NUDT17 (Q9CWD3; experimental; PMID:23353937); Dcp2, m7GpppN-mRNA hydrolase (Q9CYC6; physiological direction left-to-right; experimental; PMID:21070968); Nudt3, Diphosphoinositol polyphosphate phosphohydrolase 1 (Q9JI46; experimental; PMID:23353937)
- Saccharomyces cerevisiae (strain ATCC 204508 / S288c) (Baker's yeast): DCP2, m7GpppN-mRNA hydrolase (P53550; physiological direction left-to-right; experimental; PMID:12554866)
- Trypanosoma brucei brucei (strain 927/4 GUTat10.1): NH4, m7GpppN-mRNA hydrolase (Q583R7; physiological direction left-to-right; experimental; PMID:26038549)
- Xenopus laevis (African clawed frog): nudt17, m7GpppN-mRNA hydrolase NUDT17 (Q5PQ04; by similarity); nudt16, U8 snoRNA-decapping enzyme (Q6TEC1; physiological direction left-to-right; experimental; PMID:15053875, PMID:17567574, PMID:18820299)
- Bos taurus (Bovine): NUDT16, U8 snoRNA-decapping enzyme (A1A4Q9; physiological direction left-to-right; by similarity); NUDT3, Diphosphoinositol polyphosphate phosphohydrolase 1 (A2VE79; by similarity); NUDT17, m7GpppN-mRNA hydrolase NUDT17 (A4FUG7; by similarity); DCP1B, mRNA-decapping enzyme 1B (Q3SZL6; physiological direction left-to-right; by similarity)
- Danio rerio (Zebrafish) (Brachydanio rerio): nudt17, m7GpppN-mRNA hydrolase NUDT17 (Q4V8V2; by similarity)
- Ovis aries (Sheep): NUDT16, U8 snoRNA-decapping enzyme (Q2V8X7; physiological direction left-to-right; by similarity)
- Pongo abelii (Sumatran orangutan) (Pongo pygmaeus abelii): DCP1B, mRNA-decapping enzyme 1B (Q5R413; physiological direction left-to-right; by similarity); DCP2, m7GpppN-mRNA hydrolase (Q5REQ8; physiological direction left-to-right; by similarity)
- Rattus norvegicus (Rat): Nudt3, Diphosphoinositol polyphosphate phosphohydrolase 1 (Q566C7; by similarity)
- Sus scrofa (Pig): DCP1A, mRNA-decapping enzyme 1A (I3LHS8; physiological direction left-to-right; by similarity)
- Xenopus tropicalis (Western clawed frog) (Silurana tropicalis): nudt17, m7GpppN-mRNA hydrolase NUDT17 (Q5M8V2; by similarity)

Literature: PMID:12554866, PMID:19210265, PMID:17567574, PMID:17881455, PMID:15053875, PMID:21070968, PMID:21337011, PMID:16199859, PMID:12486012, PMID:17283339, PMID:17158604, PMID:18820299
